Organism: Salmonella typhi

Sub-pathway: (S)-dihydroorotate from bicarbonate
Step 1 of 3: Carbamoyl phosphate synthase small chain, gene carA (STY0076), UniProt Q8Z9L8, EC 6.3.5.5
  hydrogencarbonate + L-glutamine + 2 ATP + H2O = carbamoyl phosphate + L-glutamate + 2 ADP + phosphate + 2 H(+) [RHEA:18633]
  L-glutamine + H2O = L-glutamate + NH4(+) [RHEA:15889]
  Function: Small subunit of the glutamine-dependent carbamoyl phosphate synthetase (CPSase). CPSase catalyzes the formation of carbamoyl phosphate from the ammonia moiety of glutamine, carbonate, and phosphate donated by ATP, constituting the first step of 2 biosynthetic pathways, one leading to arginine and/or urea and the other to pyrimidine nucleotides. The small subunit (glutamine amidotransferase) binds and cleaves glutamine to supply the large subunit with the substrate ammonia.
  Evidence for the pathway: by sequence model
Step 1 of 3: Carbamoyl phosphate synthase large chain, gene carB (STY0077), UniProt Q8Z9L7, EC 6.3.4.16, 6.3.5.5
  hydrogencarbonate + L-glutamine + 2 ATP + H2O = carbamoyl phosphate + L-glutamate + 2 ADP + phosphate + 2 H(+) [RHEA:18633]
  hydrogencarbonate + NH4(+) + 2 ATP = carbamoyl phosphate + 2 ADP + phosphate + 2 H(+) [RHEA:18029]
  Cofactors: Mg(2+), Mn(2+)
  Function: Large subunit of the glutamine-dependent carbamoyl phosphate synthetase (CPSase). CPSase catalyzes the formation of carbamoyl phosphate from the ammonia moiety of glutamine, carbonate, and phosphate donated by ATP, constituting the first step of 2 biosynthetic pathways, one leading to arginine and/or urea and the other to pyrimidine nucleotides. The large subunit (synthetase) binds the substrates ammonia (free or transferred from glutamine from the small subunit), hydrogencarbonate and ATP and carries out an ATP-coupled ligase reaction, activating hydrogencarbonate by forming carboxy phosphate which reacts with ammonia to form carbamoyl phosphate.
  Evidence for the pathway: by sequence model
Step 2 of 3: Aspartate carbamoyltransferase catalytic subunit, gene pyrB (STY4800), UniProt P0A1Z5, EC 2.1.3.2
  carbamoyl phosphate + L-aspartate = N-carbamoyl-L-aspartate + phosphate + H(+) [RHEA:20013]
  Function: Catalyzes the condensation of carbamoyl phosphate and aspartate to form carbamoyl aspartate and inorganic phosphate, the committed step in the de novo pyrimidine nucleotide biosynthesis pathway.
  Evidence for the pathway: by sequence model
Step 3 of 3: Dihydroorotase, gene pyrC (STY1201), UniProt Q8Z7L2, EC 3.5.2.3
  (S)-dihydroorotate + H2O = N-carbamoyl-L-aspartate + H(+) [RHEA:24296]
  Cofactors: Zn(2+)
  Evidence for the pathway: by sequence model

Sub-pathway: orotate from (S)-dihydroorotate (quinone route)
Step 1 of 1: Dihydroorotate dehydrogenase (quinone), gene pyrD (STY1079), UniProt Q8Z7S9, EC 1.3.5.2
  (S)-dihydroorotate + a quinone = orotate + a quinol [RHEA:30187]
  Cofactors: FMN
  Location: Cell membrane; Peripheral membrane protein
  Evidence for the pathway: by sequence model

Sub-pathway: UMP from orotate
Step 1 of 2: Orotate phosphoribosyltransferase, gene pyrE (STY4061), UniProt Q8Z2H5, EC 2.4.2.10
  orotidine 5'-phosphate + diphosphate = orotate + 5-phospho-alpha-D-ribose 1-diphosphate [RHEA:10380]
  Cofactors: Mg(2+)
  Function: Catalyzes the transfer of a ribosyl phosphate group from 5-phosphoribose 1-diphosphate to orotate, leading to the formation of orotidine monophosphate (OMP).
  Evidence for the pathway: by sequence model
Step 2 of 2: Orotidine 5'-phosphate decarboxylase, gene pyrF (STY1344), UniProt P58643, EC 4.1.1.23
  orotidine 5'-phosphate + H(+) = UMP + CO2 [RHEA:11596]
  Evidence for the pathway: by sequence model

Pathway: UMP biosynthesis via de novo pathway (pyrimidine metabolism) in Salmonella typhi.
